# ZIC3 (Zic family zinc finger 3)

Organism: Homo sapiens
Source: OmniPath curated transcription factor targets

Targets, with the resources that list them (1):
- NPPA (natriuretic peptide A): CollecTRI, DoRothEA, ExTRI, GEREDB, NTNU.Curated, TRRUST; PMID 17468179
